Diadinoxanthin
KEGG compound C19921
Also called: Diadinoxanthin A

Properties
- Formula: C40H54O3
- Exact mass: 582.4073
- Mol weight: 582.85

Cross-references
- CAS: 18457-54-0
- PubChem: 135626387
- KNApSAcK: C00022941
